Pathway figure: Top-ranked enriched canonical pathway identified using IPA at 2 hpi – the IL-10 signaling pathway
Paper: Analysis of the Bovine Monocyte-Derived Macrophage Response to Mycobacterium avium Subspecies Paratuberculosis Infection Using RNA-seq. Maura E. Casey, et al. Front Immunol. 2015;6:23. PMC4316787, F3
Automatic matches of the figure's words to Homo sapiens gene names (unchecked): LBP, JAK1, TYK2, SOCS3, STAT3, HMOX1, SP1

Caption: The top-ranked enriched canonical pathway identified using IPA at 2 hpi – the IL-10 signaling pathway. Red shading indicates increased expression in MAP-infected MDM relative to the non-infected control MDM. Green shading indicates decreased expression in MAP-infected MDM relative to the non-infected control MDM. White and gray shading indicates non-expression and non-differential expression, respectively.
